Complex: Cdk5-Cdk5r1 complex
Species: Mus musculus
Database: CORUM
Description: Astrocytic Cdk5 is involved in process elongation of scratched astrocytes.
Synonyms: Cdk5-p35 complex
Functions: protein phosphorylation; nervous system development; astrocyte projection
Disease: The Cdk5-Cdk5r1 complex (also often called Cdk5/p35 complex) is suggested to be involved in Alzheimers disease (OMIM: 104300). Compare also the CIDER database.
Cell line: astrocytes
Purification: coimmunoprecipitation
Reference: PMID 17295212

Subunits (2):
- Cdk5 (cyclin dependent kinase 5): Cyclin-dependent-like kinase 5
- Cdk5r1 (cyclin dependent kinase 5, regulatory subunit 1): Cyclin-dependent kinase 5 activator 1
